Nrip1: innate immunity interactions
Curated in InnateDB. Organism: Mus musculus.

- Nrip1 interacts with Ccl5 (physical association; Ccl5 dna). chromatin immunoprecipitation assay, monocyte, ascites, PMID 22388040
- Nrip1 interacts with Il1b (physical association; Il1b dna). chromatin immunoprecipitation assay, monocyte, ascites, PMID 22388040
- Nrip1 interacts with Nos2 (physical association; Nos2 dna). chromatin immunoprecipitation assay, monocyte, ascites, PMID 22388040
- Nrip1 interacts with Tnf (physical association; Tnf dna). chromatin immunoprecipitation assay, monocyte, ascites, PMID 22388040